Glutamate Metabolism in Homo sapiens
Subsystem of Bordbar2011_TissueSpecific-Myocyte_MetablicNetwork (BioModels MODEL1111070002), a genome-scale metabolic model of Homo sapiens. It holds 8 reactions and 12 genes.

1. 4-aminobutyrate transaminase, reversible (mitochondrial), EC 2.6.1.19
   4-Aminobutanoate + 2-Oxoglutarate <-> L-Glutamate + Succinic semialdehyde  (mitochondrion)
   Genes: NM_020686.3 or NM_000663.2

2. glutamate 5-kinase, mitochondrial, EC 2.7.2.11
   ATP + L-Glutamate -> ADP + L-Glutamate 5-phosphate  (mitochondrion)
   Genes: NM_002860.3 or NM_001017423.1

3. glutamate-5-semialdehyde dehydrogenase, mitochondrial
   L-Glutamate 5-phosphate + H+ + NADPH -> L-Glutamate 5-semialdehyde + NADP+ + Phosphate  (mitochondrion)
   Genes: NM_002860.3 or NM_001017423.1

4. succinate-semialdehyde dehydrogenase, mitochondrial, EC 1.2.1.16, 1.2.1.24
   H2O + NAD+ + Succinic semialdehyde -> 2 H+ + NADH + Succinate  (mitochondrion)
   Genes: NM_170740.1 or NM_001080.3

5. amine oxidase (putrescine)
   H2O + O2 + Putrescine -> 4-Aminobutanal + Hydrogen peroxide + Ammonium  (cytoplasm)

6. L-glutamate 5-semialdehyde dehydratase (spontaneous)
   L-Glutamate 5-semialdehyde <-> 1-Pyrroline-5-carboxylate + H+ + H2O  (cytoplasm)

7. glutamine synthetase, EC 6.3.1.2
   ATP + L-Glutamate + Ammonium -> ADP + L-Glutamine + H+ + Phosphate  (cytoplasm)
   Genes: NM_001033044.1 or NM_002065.4 or NM_001033056.1

8. glutamate decarboxylase, EC 4.1.1.15
   L-Glutamate + H+ -> 4-Aminobutanoate + CO2  (cytoplasm)
   Genes: NM_013445.3 or NM_000817.2 or NM_000818.1